Zur regulon
Paenibacillus sp. JDR-2, RegPrecise 3

Biological process: Zinc homeostasis
Effector: Zinc ion, (Zn2+)
Regulator family: FUR
Regulator locus tag: Pjdr2_2271
Regulog: Zur - Bacillales
Regulator type: Transcription factor
Regulation mode: repressor
Size: 8 genes in 2 operons
Method: comparative genomics reconstruction; positions are relative to the first gene's start codon

Regulated operons:
- Pjdr2_3065-Pjdr2_3066-Pjdr2_3067-yciC. Sites: TTAATCGTAATGTTGACGATTAA at -162 (score 5.6); TTATACGTAATTATTACGTTCAA at -118 (score 5.2); CTAATCGTAATAGTTACGAAATA at -67 (score 5.8); TTAATAGTAATGATTACGGAAAA at -35 (score 5.1). Genes: Pjdr2_3065: ABC-type Mn/Zn transport systems, ATPase component; Pjdr2_3066: ABC-type Mn2+/Zn2+ transport systems, permease component; Pjdr2_3067: ABC-type Mn2+/Zn2+ transport systems, Zn2+ binding protein; yciC (Pjdr2_3068): Putative metal chaperone, involved in Zn homeostasis, GTPase of COG0523 family.
- adcC-adcB-adcA-Pjdr2_3068. Sites: TTAATCGTAATGTTGACGATTAA at -162 (score 5.6); TTATACGTAATTATTACGTTCAA at -118 (score 5.2); CTAATCGTAATAGTTACGAAATA at -67 (score 5.8); TTAATAGTAATGATTACGGAAAA at -35 (score 5.1). Genes: adcC (Pjdr2_3065): Mn2+/Zn2+ ABC transporter ATP-binding protein; adcB (Pjdr2_3066): Mn2+/Zn2+ ABC transporter permease; adcA (Pjdr2_3067): Mn2+/Zn2+ ABC transporter Zn(II)-binding lipoprotein; Pjdr2_3068: putitative GTPase.
